Organisms with evidence: Escherichia coli str. K-12 substr. MG1655, Rattus norvegicus, Salmonella enterica subsp. enterica serovar Typhimurium, Clostridium perfringens str. 13
Source: MetaCyc

Reaction steps:
1. N-acetyl-β-neuraminate <=> aceneuramate
   enzyme: N-acetylneuraminate anomerase, gene not recorded
2. aceneuramate => N-acetyl-D-mannosamine + pyruvate (EC 4.1.3.3)
   enzyme: N-acetylneuraminate lyase, gene not recorded
3. N-acetyl-D-mannosamine + ATP => H+ + N-acetyl-D-mannosamine 6-phosphate + ADP (EC 2.7.1.60)
   enzyme: N-acetylmannosamine kinase [Escherichia coli], encoded by nanK (b3222); located in cytosol
   enzyme: N-acetylmannosamine kinase [Rattus norvegicus], encoded by Gne (O35826)
   enzyme: N-acetylmannosamine kinase [Salmonella enterica], encoded by nanK (STM3336); activated by Mg2+ (allosteric); located in cytosol
4. N-acetyl-D-mannosamine 6-phosphate <=> N-acetyl-D-glucosamine 6-phosphate (EC 5.1.3.9)
   enzyme: N-acetylmannosamine-6-phosphate 2-epimerase [Clostridium perfringens], encoded by nanE (CPE0184)

Genes (3): nanK, Gne, nanE

Pathway name: N-acetylneuraminate and N-acetylmannosamine degradation I

Identifier: PWY0-1324
Synonyms: N-acetylneuraminate and N-acetylmannosamine degradation
Pathway class: N-Acetylneuraminate and N-Acetylmannosamine Degradation
Part of: superpathway of N-acetylglucosamine, N-acetylmannosamine and N-acetylneuraminate degradation; superpathway of N-acetylneuraminate degradation
Linked pathways: N-acetyl-D-glucosamine 6-phosphate -> N-acetylglucosamine degradation I
Expected taxonomic range: Bacteria
